Methanogenesis: H2 Activation in Methanothermobacter marburgensis str. Marburg
Subsystem of Casini2022 - Methanothermobacter marburgensis Marburg (BioModels MODEL2211290003), a genome-scale metabolic model of Methanothermobacter marburgensis str. Marburg. It holds 5 reactions and 50 genes.

1. MvhADG: F420-non reducing [NiFe]-hydrogenase associated with HdrABC: heterodisulfide reductase
   2 H2, dihydrogen + oxidized ferredoxin + CoB-CoM heterodisulfide, Coenzyme M-HTP heterodisulfide, CoM-S-S-CoB, Coenzyme M 7-mercaptoheptanoylthreonine-phosphate heterodisulfide ⇌ reduced ferredoxin + coenzyme M, 2-mercaptoethanesulfonate, 2-mercaptoethanesulphonic acid + coenzyme B, HTP + 2 Intracellular proton, H+_c  (cytosol)
   Genes: ISG34_07500 and ISG34_07495 and ISG34_07490 and ISG34_07485 and ISG34_08725 and ISG34_02230 and ISG34_02225

2. FrhABG: F420 reducing NiFe hydrogenase, EC 1.12.98.1
   H2, dihydrogen + oxidized coenzyme F420 (8-hydroxy-5-deazaflavin) + Intracellular proton, H+_c ⇌ reduced coenzyme F420 (8-hydroxy-5-deazaflavin)  (cytosol)
   Genes: ISG34_08320 and ISG34_08315 and ISG34_08310 and ISG34_08305

3. Hmd: Fe hydrogenase H2 forming methylene H4MPT dehydrogenase, EC 1.12.98.2
   5,10-Methenyltetrahydromethanopterin + H2, dihydrogen ⇌ 5,10-Methylenetetrahydromethanopterin + Intracellular proton, H+_c  (cytosol)
   Genes: ISG34_07530

4. EhaA-T: Energy-converting [NiFe]-hydrogenase; membraneassociated; Na+-dependent; mainly anabolic function, EC 1.12.7.2
   2 Sodium cation, Na+_e [extracellular] + H2, dihydrogen [cytosol] + oxidized ferredoxin [cytosol] → 2 Intracellular proton, H+_c [cytosol] + 2 Sodium cation, Na+_c [cytosol] + reduced ferredoxin [cytosol]
   Genes: ISG34_03895 and ISG34_03900 and ISG34_03905 and ISG34_03910 and ISG34_03915 and ISG34_03920 and ISG34_03925 and ISG34_03930 and ISG34_03935 and ISG34_03940 and ISG34_03945 and ISG34_03950 and ISG34_03955 and ISG34_03960 and ISG34_03965 and ISG34_03970 and ISG34_03975 and ISG34_03980 and ISG34_03985 and ISG34_03990 and ISG34_03995

5. EhbA-Q: Energy-converting [NiFe]-hydrogenase; membraneassociated; Na+-dependent; mainly anabolic function, EC 1.12.7.2
   2 Sodium cation, Na+_e [extracellular] + H2, dihydrogen [cytosol] + oxidized ferredoxin [cytosol] → 2 Intracellular proton, H+_c [cytosol] + 2 Sodium cation, Na+_c [cytosol] + reduced ferredoxin [cytosol]
   Genes: ISG34_08000 and ISG34_08005 and ISG34_08010 and ISG34_08015 and ISG34_08020 and ISG34_08025 and ISG34_08030 and ISG34_08035 and ISG34_08040 and ISG34_08045 and ISG34_08050 and ISG34_08055 and ISG34_08060 and ISG34_08065 and ISG34_08070 and ISG34_08075 and ISG34_08080